nitric-oxide reductase subunit C cytochrome c subunit of nitric oxide reductase (norC, PA0523)

Organism: Pseudomonas aeruginosa PAO1
Location: Cytoplasmic Membrane
Specific function: electron carrier activity, heme binding, iron ion binding